N-(1,3-dimethylbutyl)-N'-phenyl-p-phenylenediamine quinone (part 7 of 8)
Mus musculus, Comparative Toxicogenomics Database, MeSH C000729973

- [N-(1,3-dimethylbutyl)-N'-phenyl-1,4-phenylenediamine results in increased abundance of N-(1,3-dimethylbutyl)-N'-phenyl-p-phenylenediamine quinone] which results in decreased expression of SHPRH mRNA (PMID 38574660)
- [N-(1,3-dimethylbutyl)-N'-phenyl-1,4-phenylenediamine results in increased abundance of N-(1,3-dimethylbutyl)-N'-phenyl-p-phenylenediamine quinone] which results in decreased expression of SIRT1 mRNA (PMID 38574660)
- [N-(1,3-dimethylbutyl)-N'-phenyl-1,4-phenylenediamine results in increased abundance of N-(1,3-dimethylbutyl)-N'-phenyl-p-phenylenediamine quinone] which results in decreased expression of SKAP2 mRNA (PMID 38574660)
- [N-(1,3-dimethylbutyl)-N'-phenyl-1,4-phenylenediamine results in increased abundance of N-(1,3-dimethylbutyl)-N'-phenyl-p-phenylenediamine quinone] which results in increased expression of SLC13A5 mRNA (PMID 38574660)
- [N-(1,3-dimethylbutyl)-N'-phenyl-1,4-phenylenediamine results in increased abundance of N-(1,3-dimethylbutyl)-N'-phenyl-p-phenylenediamine quinone] which results in decreased expression of SLC16A1 mRNA (PMID 38574660)
- [N-(1,3-dimethylbutyl)-N'-phenyl-1,4-phenylenediamine results in increased abundance of N-(1,3-dimethylbutyl)-N'-phenyl-p-phenylenediamine quinone] which results in decreased expression of SLC16A2 mRNA (PMID 38574660)
- [N-(1,3-dimethylbutyl)-N'-phenyl-1,4-phenylenediamine results in increased abundance of N-(1,3-dimethylbutyl)-N'-phenyl-p-phenylenediamine quinone] which results in increased expression of SLC16A3 mRNA (PMID 38574660)
- [N-(1,3-dimethylbutyl)-N'-phenyl-1,4-phenylenediamine results in increased abundance of N-(1,3-dimethylbutyl)-N'-phenyl-p-phenylenediamine quinone] which results in increased expression of SLC17A7 mRNA (PMID 38574660)
- [N-(1,3-dimethylbutyl)-N'-phenyl-1,4-phenylenediamine results in increased abundance of N-(1,3-dimethylbutyl)-N'-phenyl-p-phenylenediamine quinone] which results in decreased expression of SLC24A3 mRNA (PMID 38574660)
- [N-(1,3-dimethylbutyl)-N'-phenyl-1,4-phenylenediamine results in increased abundance of N-(1,3-dimethylbutyl)-N'-phenyl-p-phenylenediamine quinone] which results in increased expression of SLC25A10 mRNA (PMID 38574660)
- [N-(1,3-dimethylbutyl)-N'-phenyl-1,4-phenylenediamine results in increased abundance of N-(1,3-dimethylbutyl)-N'-phenyl-p-phenylenediamine quinone] which results in increased expression of SLC25A28 mRNA (PMID 38574660)
- [N-(1,3-dimethylbutyl)-N'-phenyl-1,4-phenylenediamine results in increased abundance of N-(1,3-dimethylbutyl)-N'-phenyl-p-phenylenediamine quinone] which results in increased expression of SLC25A48 mRNA (PMID 38574660)
- [N-(1,3-dimethylbutyl)-N'-phenyl-1,4-phenylenediamine results in increased abundance of N-(1,3-dimethylbutyl)-N'-phenyl-p-phenylenediamine quinone] which results in decreased expression of SLC25A5 mRNA (PMID 38574660)
- [N-(1,3-dimethylbutyl)-N'-phenyl-1,4-phenylenediamine results in increased abundance of N-(1,3-dimethylbutyl)-N'-phenyl-p-phenylenediamine quinone] which results in decreased expression of SLC25A51 mRNA (PMID 38574660)
- [N-(1,3-dimethylbutyl)-N'-phenyl-1,4-phenylenediamine results in increased abundance of N-(1,3-dimethylbutyl)-N'-phenyl-p-phenylenediamine quinone] which results in decreased expression of SLC26A7 mRNA (PMID 38574660)
- [N-(1,3-dimethylbutyl)-N'-phenyl-1,4-phenylenediamine results in increased abundance of N-(1,3-dimethylbutyl)-N'-phenyl-p-phenylenediamine quinone] which results in increased expression of SLC2A8 mRNA (PMID 38574660)
- [N-(1,3-dimethylbutyl)-N'-phenyl-1,4-phenylenediamine results in increased abundance of N-(1,3-dimethylbutyl)-N'-phenyl-p-phenylenediamine quinone] which results in increased expression of SLC30A3 mRNA (PMID 38574660)
- [N-(1,3-dimethylbutyl)-N'-phenyl-1,4-phenylenediamine results in increased abundance of N-(1,3-dimethylbutyl)-N'-phenyl-p-phenylenediamine quinone] which results in decreased expression of SLC35E2 mRNA (PMID 38574660)
- [N-(1,3-dimethylbutyl)-N'-phenyl-1,4-phenylenediamine results in increased abundance of N-(1,3-dimethylbutyl)-N'-phenyl-p-phenylenediamine quinone] which results in increased expression of SLC35G3 mRNA (PMID 38574660)
- [N-(1,3-dimethylbutyl)-N'-phenyl-1,4-phenylenediamine results in increased abundance of N-(1,3-dimethylbutyl)-N'-phenyl-p-phenylenediamine quinone] which results in increased expression of SLC39A3 mRNA (PMID 38574660)
- [N-(1,3-dimethylbutyl)-N'-phenyl-1,4-phenylenediamine results in increased abundance of N-(1,3-dimethylbutyl)-N'-phenyl-p-phenylenediamine quinone] which results in decreased expression of SLC45A3 mRNA (PMID 38574660)
- [N-(1,3-dimethylbutyl)-N'-phenyl-1,4-phenylenediamine results in increased abundance of N-(1,3-dimethylbutyl)-N'-phenyl-p-phenylenediamine quinone] which results in decreased expression of SLC48A1 mRNA (PMID 38574660)
- [N-(1,3-dimethylbutyl)-N'-phenyl-1,4-phenylenediamine results in increased abundance of N-(1,3-dimethylbutyl)-N'-phenyl-p-phenylenediamine quinone] which results in decreased expression of SLC4A7 mRNA (PMID 38574660)
- [N-(1,3-dimethylbutyl)-N'-phenyl-1,4-phenylenediamine results in increased abundance of N-(1,3-dimethylbutyl)-N'-phenyl-p-phenylenediamine quinone] which results in decreased expression of SLC5A3 mRNA (PMID 38574660)
- [N-(1,3-dimethylbutyl)-N'-phenyl-1,4-phenylenediamine results in increased abundance of N-(1,3-dimethylbutyl)-N'-phenyl-p-phenylenediamine quinone] which results in increased expression of SLC9A5 mRNA (PMID 38574660)
- [N-(1,3-dimethylbutyl)-N'-phenyl-1,4-phenylenediamine results in increased abundance of N-(1,3-dimethylbutyl)-N'-phenyl-p-phenylenediamine quinone] which results in increased expression of SLFNL1 mRNA (PMID 38574660)
- [N-(1,3-dimethylbutyl)-N'-phenyl-1,4-phenylenediamine results in increased abundance of N-(1,3-dimethylbutyl)-N'-phenyl-p-phenylenediamine quinone] which results in increased expression of SLPI mRNA (PMID 38574660)
- N-(1,3-dimethylbutyl)-N'-phenyl-p-phenylenediamine quinone results in increased expression of and results in increased phosphorylation of SMAD2 protein (PMID 38412880)
- [N-(1,3-dimethylbutyl)-N'-phenyl-1,4-phenylenediamine results in increased abundance of N-(1,3-dimethylbutyl)-N'-phenyl-p-phenylenediamine quinone] which results in decreased expression of SMAD4 mRNA (PMID 38574660)
- [N-(1,3-dimethylbutyl)-N'-phenyl-1,4-phenylenediamine results in increased abundance of N-(1,3-dimethylbutyl)-N'-phenyl-p-phenylenediamine quinone] which results in decreased expression of SMARCA1 mRNA (PMID 38574660)
- [N-(1,3-dimethylbutyl)-N'-phenyl-1,4-phenylenediamine results in increased abundance of N-(1,3-dimethylbutyl)-N'-phenyl-p-phenylenediamine quinone] which results in decreased expression of SMARCAD1 mRNA (PMID 38574660)
- [N-(1,3-dimethylbutyl)-N'-phenyl-1,4-phenylenediamine results in increased abundance of N-(1,3-dimethylbutyl)-N'-phenyl-p-phenylenediamine quinone] which results in decreased expression of SMCHD1 mRNA (PMID 38574660)
- [N-(1,3-dimethylbutyl)-N'-phenyl-1,4-phenylenediamine results in increased abundance of N-(1,3-dimethylbutyl)-N'-phenyl-p-phenylenediamine quinone] which results in increased expression of SMG9 mRNA (PMID 38574660)
- [N-(1,3-dimethylbutyl)-N'-phenyl-1,4-phenylenediamine results in increased abundance of N-(1,3-dimethylbutyl)-N'-phenyl-p-phenylenediamine quinone] which results in decreased expression of SMIM10L2A mRNA (PMID 38574660)
- [N-(1,3-dimethylbutyl)-N'-phenyl-1,4-phenylenediamine results in increased abundance of N-(1,3-dimethylbutyl)-N'-phenyl-p-phenylenediamine quinone] which results in increased expression of SMIM23 mRNA (PMID 38574660)
- [N-(1,3-dimethylbutyl)-N'-phenyl-1,4-phenylenediamine results in increased abundance of N-(1,3-dimethylbutyl)-N'-phenyl-p-phenylenediamine quinone] which results in decreased expression of SMOX mRNA (PMID 38574660)
- [N-(1,3-dimethylbutyl)-N'-phenyl-1,4-phenylenediamine results in increased abundance of N-(1,3-dimethylbutyl)-N'-phenyl-p-phenylenediamine quinone] which results in increased expression of SMTNL1 mRNA (PMID 38574660)
- N-(1,3-dimethylbutyl)-N'-phenyl-p-phenylenediamine quinone promotes the reaction [[SNCA protein binds to SNCA protein] affects the folding of and affects the polymerization of [SNCA protein binds to SNCA protein]] (PMID 38147746)
- [N-(1,3-dimethylbutyl)-N'-phenyl-1,4-phenylenediamine results in increased abundance of N-(1,3-dimethylbutyl)-N'-phenyl-p-phenylenediamine quinone] which results in increased expression of SNORD58B mRNA (PMID 38574660)
- [N-(1,3-dimethylbutyl)-N'-phenyl-1,4-phenylenediamine results in increased abundance of N-(1,3-dimethylbutyl)-N'-phenyl-p-phenylenediamine quinone] which results in increased expression of SNRPD2 mRNA (PMID 38574660)
- [N-(1,3-dimethylbutyl)-N'-phenyl-1,4-phenylenediamine results in increased abundance of N-(1,3-dimethylbutyl)-N'-phenyl-p-phenylenediamine quinone] which results in decreased expression of SNX10 mRNA (PMID 38574660)
- [N-(1,3-dimethylbutyl)-N'-phenyl-1,4-phenylenediamine results in increased abundance of N-(1,3-dimethylbutyl)-N'-phenyl-p-phenylenediamine quinone] which results in decreased expression of SNX12 mRNA (PMID 38574660)
- [N-(1,3-dimethylbutyl)-N'-phenyl-1,4-phenylenediamine results in increased abundance of N-(1,3-dimethylbutyl)-N'-phenyl-p-phenylenediamine quinone] which results in decreased expression of SNX33 mRNA (PMID 38574660)
- [N-(1,3-dimethylbutyl)-N'-phenyl-1,4-phenylenediamine results in increased abundance of N-(1,3-dimethylbutyl)-N'-phenyl-p-phenylenediamine quinone] which results in decreased expression of SOWAHC mRNA (PMID 38574660)
- [N-(1,3-dimethylbutyl)-N'-phenyl-1,4-phenylenediamine results in increased abundance of N-(1,3-dimethylbutyl)-N'-phenyl-p-phenylenediamine quinone] which results in increased expression of SOX17 mRNA (PMID 38574660)
- [N-(1,3-dimethylbutyl)-N'-phenyl-1,4-phenylenediamine results in increased abundance of N-(1,3-dimethylbutyl)-N'-phenyl-p-phenylenediamine quinone] which results in decreased expression of SP4 mRNA (PMID 38574660)
- [N-(1,3-dimethylbutyl)-N'-phenyl-1,4-phenylenediamine results in increased abundance of N-(1,3-dimethylbutyl)-N'-phenyl-p-phenylenediamine quinone] which results in increased expression of SPACA9 mRNA (PMID 38574660)
- [N-(1,3-dimethylbutyl)-N'-phenyl-1,4-phenylenediamine results in increased abundance of N-(1,3-dimethylbutyl)-N'-phenyl-p-phenylenediamine quinone] which results in increased expression of SPATA25 mRNA (PMID 38574660)
- [N-(1,3-dimethylbutyl)-N'-phenyl-1,4-phenylenediamine results in increased abundance of N-(1,3-dimethylbutyl)-N'-phenyl-p-phenylenediamine quinone] which results in decreased expression of SPATA31H1 mRNA (PMID 38574660)
- [N-(1,3-dimethylbutyl)-N'-phenyl-1,4-phenylenediamine results in increased abundance of N-(1,3-dimethylbutyl)-N'-phenyl-p-phenylenediamine quinone] which results in increased expression of SPATA33 mRNA (PMID 38574660)
- [N-(1,3-dimethylbutyl)-N'-phenyl-1,4-phenylenediamine results in increased abundance of N-(1,3-dimethylbutyl)-N'-phenyl-p-phenylenediamine quinone] which results in increased expression of SPATC1 mRNA (PMID 38574660)
- [N-(1,3-dimethylbutyl)-N'-phenyl-1,4-phenylenediamine results in increased abundance of N-(1,3-dimethylbutyl)-N'-phenyl-p-phenylenediamine quinone] which results in increased expression of SPEER3 mRNA (PMID 38574660)
- [N-(1,3-dimethylbutyl)-N'-phenyl-1,4-phenylenediamine results in increased abundance of N-(1,3-dimethylbutyl)-N'-phenyl-p-phenylenediamine quinone] which results in increased expression of SPEM1 mRNA (PMID 38574660)
- [N-(1,3-dimethylbutyl)-N'-phenyl-1,4-phenylenediamine results in increased abundance of N-(1,3-dimethylbutyl)-N'-phenyl-p-phenylenediamine quinone] which results in increased expression of SPERT mRNA (PMID 38574660)
- [N-(1,3-dimethylbutyl)-N'-phenyl-1,4-phenylenediamine results in increased abundance of N-(1,3-dimethylbutyl)-N'-phenyl-p-phenylenediamine quinone] which results in increased expression of SPMIP6 mRNA (PMID 38574660)
- [N-(1,3-dimethylbutyl)-N'-phenyl-1,4-phenylenediamine results in increased abundance of N-(1,3-dimethylbutyl)-N'-phenyl-p-phenylenediamine quinone] which results in decreased expression of SPON1 mRNA (PMID 38574660)
- [N-(1,3-dimethylbutyl)-N'-phenyl-1,4-phenylenediamine results in increased abundance of N-(1,3-dimethylbutyl)-N'-phenyl-p-phenylenediamine quinone] which results in increased expression of SPPL2B mRNA (PMID 38574660)
- [N-(1,3-dimethylbutyl)-N'-phenyl-1,4-phenylenediamine results in increased abundance of N-(1,3-dimethylbutyl)-N'-phenyl-p-phenylenediamine quinone] which results in increased expression of SPSB3 mRNA (PMID 38574660)
- [N-(1,3-dimethylbutyl)-N'-phenyl-1,4-phenylenediamine results in increased abundance of N-(1,3-dimethylbutyl)-N'-phenyl-p-phenylenediamine quinone] which results in decreased expression of SRBD1 mRNA (PMID 38574660)
- [N-(1,3-dimethylbutyl)-N'-phenyl-1,4-phenylenediamine results in increased abundance of N-(1,3-dimethylbutyl)-N'-phenyl-p-phenylenediamine quinone] which results in increased expression of SRCIN1 mRNA (PMID 38574660)
- [N-(1,3-dimethylbutyl)-N'-phenyl-1,4-phenylenediamine results in increased abundance of N-(1,3-dimethylbutyl)-N'-phenyl-p-phenylenediamine quinone] which results in decreased expression of SRGAP3 mRNA (PMID 38574660)
- [N-(1,3-dimethylbutyl)-N'-phenyl-1,4-phenylenediamine results in increased abundance of N-(1,3-dimethylbutyl)-N'-phenyl-p-phenylenediamine quinone] which results in decreased expression of SRPX mRNA (PMID 38574660)
- [N-(1,3-dimethylbutyl)-N'-phenyl-1,4-phenylenediamine results in increased abundance of N-(1,3-dimethylbutyl)-N'-phenyl-p-phenylenediamine quinone] which results in decreased expression of SSB mRNA (PMID 38574660)
- [N-(1,3-dimethylbutyl)-N'-phenyl-1,4-phenylenediamine results in increased abundance of N-(1,3-dimethylbutyl)-N'-phenyl-p-phenylenediamine quinone] which results in decreased expression of SSR3 mRNA (PMID 38574660)
- [N-(1,3-dimethylbutyl)-N'-phenyl-1,4-phenylenediamine results in increased abundance of N-(1,3-dimethylbutyl)-N'-phenyl-p-phenylenediamine quinone] which results in increased expression of ST6GALNAC2 mRNA (PMID 38574660)
- [N-(1,3-dimethylbutyl)-N'-phenyl-1,4-phenylenediamine results in increased abundance of N-(1,3-dimethylbutyl)-N'-phenyl-p-phenylenediamine quinone] which results in decreased expression of ST7 mRNA (PMID 38574660)
- [N-(1,3-dimethylbutyl)-N'-phenyl-1,4-phenylenediamine results in increased abundance of N-(1,3-dimethylbutyl)-N'-phenyl-p-phenylenediamine quinone] which results in increased expression of STAC3 mRNA (PMID 38574660)
- [N-(1,3-dimethylbutyl)-N'-phenyl-1,4-phenylenediamine results in increased abundance of N-(1,3-dimethylbutyl)-N'-phenyl-p-phenylenediamine quinone] which results in decreased expression of STAMBP mRNA (PMID 38574660)
- [N-(1,3-dimethylbutyl)-N'-phenyl-1,4-phenylenediamine results in increased abundance of N-(1,3-dimethylbutyl)-N'-phenyl-p-phenylenediamine quinone] which results in decreased expression of STK3 mRNA (PMID 38574660)
- [N-(1,3-dimethylbutyl)-N'-phenyl-1,4-phenylenediamine results in increased abundance of N-(1,3-dimethylbutyl)-N'-phenyl-p-phenylenediamine quinone] which results in decreased expression of STK31 mRNA (PMID 38574660)
- [N-(1,3-dimethylbutyl)-N'-phenyl-1,4-phenylenediamine results in increased abundance of N-(1,3-dimethylbutyl)-N'-phenyl-p-phenylenediamine quinone] which results in increased expression of STN1 mRNA (PMID 38574660)
- [N-(1,3-dimethylbutyl)-N'-phenyl-1,4-phenylenediamine results in increased abundance of N-(1,3-dimethylbutyl)-N'-phenyl-p-phenylenediamine quinone] which results in decreased expression of STON1 mRNA (PMID 38574660)
- [N-(1,3-dimethylbutyl)-N'-phenyl-1,4-phenylenediamine results in increased abundance of N-(1,3-dimethylbutyl)-N'-phenyl-p-phenylenediamine quinone] which results in decreased expression of STX12 mRNA (PMID 38574660)
- [N-(1,3-dimethylbutyl)-N'-phenyl-1,4-phenylenediamine results in increased abundance of N-(1,3-dimethylbutyl)-N'-phenyl-p-phenylenediamine quinone] which results in decreased expression of STX7 mRNA (PMID 38574660)
- [N-(1,3-dimethylbutyl)-N'-phenyl-1,4-phenylenediamine results in increased abundance of N-(1,3-dimethylbutyl)-N'-phenyl-p-phenylenediamine quinone] which results in decreased expression of STXBP3 mRNA (PMID 38574660)
- [N-(1,3-dimethylbutyl)-N'-phenyl-1,4-phenylenediamine results in increased abundance of N-(1,3-dimethylbutyl)-N'-phenyl-p-phenylenediamine quinone] which results in decreased expression of SUB1 mRNA (PMID 38574660)
- [N-(1,3-dimethylbutyl)-N'-phenyl-1,4-phenylenediamine results in increased abundance of N-(1,3-dimethylbutyl)-N'-phenyl-p-phenylenediamine quinone] which results in increased expression of SUFU mRNA (PMID 38574660)
- [N-(1,3-dimethylbutyl)-N'-phenyl-1,4-phenylenediamine results in increased abundance of N-(1,3-dimethylbutyl)-N'-phenyl-p-phenylenediamine quinone] which results in decreased expression of SUPT16 mRNA (PMID 38574660)
- [N-(1,3-dimethylbutyl)-N'-phenyl-1,4-phenylenediamine results in increased abundance of N-(1,3-dimethylbutyl)-N'-phenyl-p-phenylenediamine quinone] which results in decreased expression of SV2C mRNA (PMID 38574660)
- [N-(1,3-dimethylbutyl)-N'-phenyl-1,4-phenylenediamine results in increased abundance of N-(1,3-dimethylbutyl)-N'-phenyl-p-phenylenediamine quinone] which results in decreased expression of SVIL mRNA (PMID 38574660)
- [N-(1,3-dimethylbutyl)-N'-phenyl-1,4-phenylenediamine results in increased abundance of N-(1,3-dimethylbutyl)-N'-phenyl-p-phenylenediamine quinone] which results in decreased expression of SYAP1 mRNA (PMID 38574660)
- [N-(1,3-dimethylbutyl)-N'-phenyl-1,4-phenylenediamine results in increased abundance of N-(1,3-dimethylbutyl)-N'-phenyl-p-phenylenediamine quinone] which results in decreased expression of SYBU mRNA (PMID 38574660)
- [N-(1,3-dimethylbutyl)-N'-phenyl-1,4-phenylenediamine results in increased abundance of N-(1,3-dimethylbutyl)-N'-phenyl-p-phenylenediamine quinone] which results in decreased expression of TADA2A mRNA (PMID 38574660)
- [N-(1,3-dimethylbutyl)-N'-phenyl-1,4-phenylenediamine results in increased abundance of N-(1,3-dimethylbutyl)-N'-phenyl-p-phenylenediamine quinone] which results in decreased expression of TAF1 mRNA (PMID 38574660)
- [N-(1,3-dimethylbutyl)-N'-phenyl-1,4-phenylenediamine results in increased abundance of N-(1,3-dimethylbutyl)-N'-phenyl-p-phenylenediamine quinone] which results in increased expression of TAF10 mRNA (PMID 38574660)
- [N-(1,3-dimethylbutyl)-N'-phenyl-1,4-phenylenediamine results in increased abundance of N-(1,3-dimethylbutyl)-N'-phenyl-p-phenylenediamine quinone] which results in decreased expression of TAF4B mRNA (PMID 38574660)
- [N-(1,3-dimethylbutyl)-N'-phenyl-1,4-phenylenediamine results in increased abundance of N-(1,3-dimethylbutyl)-N'-phenyl-p-phenylenediamine quinone] which results in decreased expression of TAF7L mRNA (PMID 38574660)
- [N-(1,3-dimethylbutyl)-N'-phenyl-1,4-phenylenediamine results in increased abundance of N-(1,3-dimethylbutyl)-N'-phenyl-p-phenylenediamine quinone] which results in increased expression of TAFA4 mRNA (PMID 38574660)
- [N-(1,3-dimethylbutyl)-N'-phenyl-1,4-phenylenediamine results in increased abundance of N-(1,3-dimethylbutyl)-N'-phenyl-p-phenylenediamine quinone] which results in decreased expression of TANGO6 mRNA (PMID 38574660)
- [N-(1,3-dimethylbutyl)-N'-phenyl-1,4-phenylenediamine results in increased abundance of N-(1,3-dimethylbutyl)-N'-phenyl-p-phenylenediamine quinone] which results in decreased expression of TBL1X mRNA (PMID 38574660)
- [N-(1,3-dimethylbutyl)-N'-phenyl-1,4-phenylenediamine results in increased abundance of N-(1,3-dimethylbutyl)-N'-phenyl-p-phenylenediamine quinone] which results in increased expression of TBX5 mRNA (PMID 38574660)
- [N-(1,3-dimethylbutyl)-N'-phenyl-1,4-phenylenediamine results in increased abundance of N-(1,3-dimethylbutyl)-N'-phenyl-p-phenylenediamine quinone] which results in decreased expression of TCF12 mRNA (PMID 38574660)
- [N-(1,3-dimethylbutyl)-N'-phenyl-1,4-phenylenediamine results in increased abundance of N-(1,3-dimethylbutyl)-N'-phenyl-p-phenylenediamine quinone] which results in increased expression of TCTE1 mRNA (PMID 38574660)
- [N-(1,3-dimethylbutyl)-N'-phenyl-1,4-phenylenediamine results in increased abundance of N-(1,3-dimethylbutyl)-N'-phenyl-p-phenylenediamine quinone] which results in increased expression of TCTE3 mRNA (PMID 38574660)
- [N-(1,3-dimethylbutyl)-N'-phenyl-1,4-phenylenediamine results in increased abundance of N-(1,3-dimethylbutyl)-N'-phenyl-p-phenylenediamine quinone] which results in increased expression of TEDC1 mRNA (PMID 38574660)
- [N-(1,3-dimethylbutyl)-N'-phenyl-1,4-phenylenediamine results in increased abundance of N-(1,3-dimethylbutyl)-N'-phenyl-p-phenylenediamine quinone] which results in increased expression of TENT5B mRNA (PMID 38574660)
- [N-(1,3-dimethylbutyl)-N'-phenyl-1,4-phenylenediamine results in increased abundance of N-(1,3-dimethylbutyl)-N'-phenyl-p-phenylenediamine quinone] which results in increased expression of TEPP mRNA (PMID 38574660)
- [N-(1,3-dimethylbutyl)-N'-phenyl-1,4-phenylenediamine results in increased abundance of N-(1,3-dimethylbutyl)-N'-phenyl-p-phenylenediamine quinone] which results in increased expression of TESHL mRNA (PMID 38574660)
- [N-(1,3-dimethylbutyl)-N'-phenyl-1,4-phenylenediamine results in increased abundance of N-(1,3-dimethylbutyl)-N'-phenyl-p-phenylenediamine quinone] which results in decreased expression of TET3 mRNA (PMID 38574660)
- [N-(1,3-dimethylbutyl)-N'-phenyl-1,4-phenylenediamine results in increased abundance of N-(1,3-dimethylbutyl)-N'-phenyl-p-phenylenediamine quinone] which results in decreased expression of TEX11 mRNA (PMID 38574660)
- [N-(1,3-dimethylbutyl)-N'-phenyl-1,4-phenylenediamine results in increased abundance of N-(1,3-dimethylbutyl)-N'-phenyl-p-phenylenediamine quinone] which results in decreased expression of TEX13B mRNA (PMID 38574660)
- [N-(1,3-dimethylbutyl)-N'-phenyl-1,4-phenylenediamine results in increased abundance of N-(1,3-dimethylbutyl)-N'-phenyl-p-phenylenediamine quinone] which results in decreased expression of TEX16 mRNA (PMID 38574660)
- [N-(1,3-dimethylbutyl)-N'-phenyl-1,4-phenylenediamine results in increased abundance of N-(1,3-dimethylbutyl)-N'-phenyl-p-phenylenediamine quinone] which results in increased expression of TEX22 mRNA (PMID 38574660)
- [N-(1,3-dimethylbutyl)-N'-phenyl-1,4-phenylenediamine results in increased abundance of N-(1,3-dimethylbutyl)-N'-phenyl-p-phenylenediamine quinone] which results in increased expression of TEX37 mRNA (PMID 38574660)
- [N-(1,3-dimethylbutyl)-N'-phenyl-1,4-phenylenediamine results in increased abundance of N-(1,3-dimethylbutyl)-N'-phenyl-p-phenylenediamine quinone] which results in increased expression of TEX46 mRNA (PMID 38574660)
- [N-(1,3-dimethylbutyl)-N'-phenyl-1,4-phenylenediamine results in increased abundance of N-(1,3-dimethylbutyl)-N'-phenyl-p-phenylenediamine quinone] which results in increased expression of TEX51 mRNA (PMID 38574660)
- [N-(1,3-dimethylbutyl)-N'-phenyl-1,4-phenylenediamine results in increased abundance of N-(1,3-dimethylbutyl)-N'-phenyl-p-phenylenediamine quinone] which results in increased expression of THEM6 mRNA (PMID 38574660)
- [N-(1,3-dimethylbutyl)-N'-phenyl-1,4-phenylenediamine results in increased abundance of N-(1,3-dimethylbutyl)-N'-phenyl-p-phenylenediamine quinone] which results in decreased expression of THOC2 mRNA (PMID 38574660)
- [N-(1,3-dimethylbutyl)-N'-phenyl-1,4-phenylenediamine results in increased abundance of N-(1,3-dimethylbutyl)-N'-phenyl-p-phenylenediamine quinone] which results in increased expression of THOP1 mRNA (PMID 38574660)
- [N-(1,3-dimethylbutyl)-N'-phenyl-1,4-phenylenediamine results in increased abundance of N-(1,3-dimethylbutyl)-N'-phenyl-p-phenylenediamine quinone] which results in decreased expression of TIA1 mRNA (PMID 38574660)
- [N-(1,3-dimethylbutyl)-N'-phenyl-1,4-phenylenediamine results in increased abundance of N-(1,3-dimethylbutyl)-N'-phenyl-p-phenylenediamine quinone] which results in decreased expression of TICRR mRNA (PMID 38574660)
- [N-(1,3-dimethylbutyl)-N'-phenyl-1,4-phenylenediamine results in increased abundance of N-(1,3-dimethylbutyl)-N'-phenyl-p-phenylenediamine quinone] which results in decreased expression of TIMP2 mRNA (PMID 38574660)
- [N-(1,3-dimethylbutyl)-N'-phenyl-1,4-phenylenediamine results in increased abundance of N-(1,3-dimethylbutyl)-N'-phenyl-p-phenylenediamine quinone] which results in increased expression of TLE3 mRNA (PMID 38574660)
- [N-(1,3-dimethylbutyl)-N'-phenyl-1,4-phenylenediamine results in increased abundance of N-(1,3-dimethylbutyl)-N'-phenyl-p-phenylenediamine quinone] which results in decreased expression of TMED3 mRNA (PMID 38574660)
- [N-(1,3-dimethylbutyl)-N'-phenyl-1,4-phenylenediamine results in increased abundance of N-(1,3-dimethylbutyl)-N'-phenyl-p-phenylenediamine quinone] which results in decreased expression of TMEM106B mRNA (PMID 38574660)
- [N-(1,3-dimethylbutyl)-N'-phenyl-1,4-phenylenediamine results in increased abundance of N-(1,3-dimethylbutyl)-N'-phenyl-p-phenylenediamine quinone] which results in increased expression of TMEM120A mRNA (PMID 38574660)
- [N-(1,3-dimethylbutyl)-N'-phenyl-1,4-phenylenediamine results in increased abundance of N-(1,3-dimethylbutyl)-N'-phenyl-p-phenylenediamine quinone] which results in increased expression of TMEM130 mRNA (PMID 38574660)
- [N-(1,3-dimethylbutyl)-N'-phenyl-1,4-phenylenediamine results in increased abundance of N-(1,3-dimethylbutyl)-N'-phenyl-p-phenylenediamine quinone] which results in increased expression of TMEM151A mRNA (PMID 38574660)
- [N-(1,3-dimethylbutyl)-N'-phenyl-1,4-phenylenediamine results in increased abundance of N-(1,3-dimethylbutyl)-N'-phenyl-p-phenylenediamine quinone] which results in decreased expression of TMEM170B mRNA (PMID 38574660)
- [N-(1,3-dimethylbutyl)-N'-phenyl-1,4-phenylenediamine results in increased abundance of N-(1,3-dimethylbutyl)-N'-phenyl-p-phenylenediamine quinone] which results in increased expression of TMEM177 mRNA (PMID 38574660)
- [N-(1,3-dimethylbutyl)-N'-phenyl-1,4-phenylenediamine results in increased abundance of N-(1,3-dimethylbutyl)-N'-phenyl-p-phenylenediamine quinone] which results in increased expression of TMEM247 mRNA (PMID 38574660)
- [N-(1,3-dimethylbutyl)-N'-phenyl-1,4-phenylenediamine results in increased abundance of N-(1,3-dimethylbutyl)-N'-phenyl-p-phenylenediamine quinone] which results in decreased expression of TMEM38B mRNA (PMID 38574660)
- [N-(1,3-dimethylbutyl)-N'-phenyl-1,4-phenylenediamine results in increased abundance of N-(1,3-dimethylbutyl)-N'-phenyl-p-phenylenediamine quinone] which results in increased expression of TMEM53 mRNA (PMID 38574660)
- [N-(1,3-dimethylbutyl)-N'-phenyl-1,4-phenylenediamine results in increased abundance of N-(1,3-dimethylbutyl)-N'-phenyl-p-phenylenediamine quinone] which results in decreased expression of TMEM65 mRNA (PMID 38574660)
- [N-(1,3-dimethylbutyl)-N'-phenyl-1,4-phenylenediamine results in increased abundance of N-(1,3-dimethylbutyl)-N'-phenyl-p-phenylenediamine quinone] which results in decreased expression of TMEM87A mRNA (PMID 38574660)
- [N-(1,3-dimethylbutyl)-N'-phenyl-1,4-phenylenediamine results in increased abundance of N-(1,3-dimethylbutyl)-N'-phenyl-p-phenylenediamine quinone] which results in decreased expression of TMEM87B mRNA (PMID 38574660)
- [N-(1,3-dimethylbutyl)-N'-phenyl-1,4-phenylenediamine results in increased abundance of N-(1,3-dimethylbutyl)-N'-phenyl-p-phenylenediamine quinone] which results in increased expression of TMEM89 mRNA (PMID 38574660)
- [N-(1,3-dimethylbutyl)-N'-phenyl-1,4-phenylenediamine results in increased abundance of N-(1,3-dimethylbutyl)-N'-phenyl-p-phenylenediamine quinone] which results in decreased expression of TMOD3 mRNA (PMID 38574660)
- [N-(1,3-dimethylbutyl)-N'-phenyl-1,4-phenylenediamine results in increased abundance of N-(1,3-dimethylbutyl)-N'-phenyl-p-phenylenediamine quinone] which results in increased expression of TMSB10 mRNA (PMID 38574660)
- [N-(1,3-dimethylbutyl)-N'-phenyl-1,4-phenylenediamine results in increased abundance of N-(1,3-dimethylbutyl)-N'-phenyl-p-phenylenediamine quinone] which results in increased expression of TMSB15A mRNA (PMID 38574660)
- [N-(1,3-dimethylbutyl)-N'-phenyl-1,4-phenylenediamine results in increased abundance of N-(1,3-dimethylbutyl)-N'-phenyl-p-phenylenediamine quinone] which results in decreased expression of TMSB4X mRNA (PMID 38574660)
- [N-(1,3-dimethylbutyl)-N'-phenyl-1,4-phenylenediamine results in increased abundance of N-(1,3-dimethylbutyl)-N'-phenyl-p-phenylenediamine quinone] which results in decreased expression of TMTC2 mRNA (PMID 38574660)
- [N-(1,3-dimethylbutyl)-N'-phenyl-1,4-phenylenediamine results in increased abundance of N-(1,3-dimethylbutyl)-N'-phenyl-p-phenylenediamine quinone] which results in decreased expression of TNIK mRNA (PMID 38574660)
- [N-(1,3-dimethylbutyl)-N'-phenyl-1,4-phenylenediamine results in increased abundance of N-(1,3-dimethylbutyl)-N'-phenyl-p-phenylenediamine quinone] which results in decreased expression of TNKS2 mRNA (PMID 38574660)
- [N-(1,3-dimethylbutyl)-N'-phenyl-1,4-phenylenediamine results in increased abundance of N-(1,3-dimethylbutyl)-N'-phenyl-p-phenylenediamine quinone] which results in increased expression of TNP1 mRNA (PMID 38574660)
- [N-(1,3-dimethylbutyl)-N'-phenyl-1,4-phenylenediamine results in increased abundance of N-(1,3-dimethylbutyl)-N'-phenyl-p-phenylenediamine quinone] which results in increased expression of TNP2 mRNA (PMID 38574660)
